Ascorbic Acid
Cavia porcellus, Comparative Toxicogenomics Database, MeSH D001205

Interactions in context:
- Ascorbic Acid inhibits the reaction [Ethanol results in increased expression of ACTA2 protein] (PMID 24239723)
- Ascorbic Acid inhibits the reaction [Ethanol results in increased expression of CD14 mRNA] (PMID 24239723)
- Ascorbic Acid inhibits the reaction [Ethanol results in decreased expression of CLDN1 mRNA] (PMID 24239723)
- Ascorbic Acid inhibits the reaction [Ethanol results in increased expression of COL1A1 protein] (PMID 24239723)
- Ascorbic Acid inhibits the reaction [Ethanol results in increased activity of IKBKB protein] (PMID 24239723)
- Ascorbic Acid inhibits the reaction [Ethanol results in increased expression of IL6 protein] (PMID 24239723)
- Ascorbic Acid inhibits the reaction [Ethanol results in increased expression of LBP mRNA] (PMID 24239723)
- Ascorbic Acid inhibits the reaction [Ethanol results in increased expression of NFKBIA protein modified form] (PMID 24239723)
- Ascorbic Acid inhibits the reaction [Ethanol results in decreased expression of OCLN mRNA] (PMID 24239723)
- Ascorbic Acid inhibits the reaction [Ethanol results in decreased expression of RELA protein] (PMID 24239723)
- Ascorbic Acid inhibits the reaction [Ethanol results in increased expression of TGFB1 protein] (PMID 24239723)
- Ascorbic Acid inhibits the reaction [Ethanol results in decreased expression of TJP1 mRNA] (PMID 24239723)
- Ascorbic Acid inhibits the reaction [Ethanol results in increased expression of TLR4 mRNA] (PMID 24239723)
- Ascorbic Acid inhibits the reaction [Ethanol results in increased expression of TNF protein] (PMID 24239723)

Effects on cell and tissue processes:
- Ascorbic Acid inhibits the reaction [Ethanol affects positive regulation of I-kappaB kinase/NF-kappaB signaling], in Liver (PMID 24239723)
- Ascorbic Acid inhibits the reaction [Ethanol affects positive regulation of interleukin-6 production], in Liver (PMID 24239723)
- Ascorbic Acid inhibits the reaction [Ethanol affects positive regulation of transforming growth factor beta1 production], in Liver (PMID 24239723)
- Ascorbic Acid inhibits the reaction [Ethanol affects positive regulation of tumor necrosis factor production], in Liver (PMID 24239723)
- Ascorbic Acid inhibits the reaction [Ethanol affects regulation of cytokine production involved in inflammatory response], in Liver (PMID 24239723)
